Reaction: 1-Acylglycerol (MNXM733607) + Fatty acid (MNXM739606) = 1,2-Diacyl-sn-glycerol (MNXM738570) + H2O (WATER)
Not balanced or not checked.
Compounds:
- 1-Acylglycerol (MNXM733607; keggC:C01885), C4H7O4*, charge 0, SMILES [*]C(=O)OCC(O)CO
- Fatty acid (MNXM739606; keggC:C00162), CHO2*, charge 0, SMILES [*]C(=O)O
- 1,2-Diacyl-sn-glycerol (MNXM738570; keggC:C00641), C5H6O5*2, charge 0, SMILES [*]C(=O)OCC(CO)OC([*])=O
- H2O (WATER; mnx:WATER), H2O, charge 0, SMILES [H]O[H]

The same reaction in each source database:
- KEGG: 1,2-Diacyl-sn-glycerol + H2O <=> 1-Acylglycerol + Fatty acid

Names: 1,2-diacyl-sn-glycerol acylhydrolase; triacylglycerol lipase
EC numbers: 3.1.1.3 (triacylglycerol lipase)
Source identifiers: KEGG R02687
MetaNetX MNXR147749
